MNXR192988: DNA-(apurinic or apyrimidinic site) lyase (Fpg type)

Reaction: a 5'-phospho-[DNA] + a 3' phosphooligo-deoxyribonucleotide + a modified nucleobase + 4-oxo-2-pentenal = a pyrimidine base lesion in DNA + H2O
Not balanced or not checked.
Compounds:
- a 5'-phospho-[DNA] (MNXM14929; metacycM:5-Phospho-DNA), C5H7O9P2*2, charge -3, SMILES [*]OP(=O)([O-])O[C@H]1C[C@H]([*])O[C@@H]1COP(=O)([O-])[O-]
- a 3' phosphooligo-deoxyribonucleotide (MNXM162915; metacycM:3-phosphooligo-deoxyribonucleotides), C5H7O9P2*2, charge -3, SMILES [*]OP(=O)([O-])OC[C@H]1O[C@@H]([*])C[C@@H]1OP(=O)([O-])[O-]
- a modified nucleobase (MNXM166798; metacycM:Modified-Bases)
- 4-oxo-2-pentenal (MNXM819006; metacycM:CPD-21221), C5H6O2, charge 0, SMILES CC(=O)/C=C/C=O
- a pyrimidine base lesion in DNA (MNXM17151; metacycM:Damaged-DNA-Pyrimidine)
- H2O (WATER; mnx:WATER), H2O, charge 0, SMILES [H]O[H]

The same reaction in each source database:
- MetaCyc RXN-21250 (DNA-(apurinic or apyrimidinic site) lyase (Fpg type)): a pyrimidine base lesion in DNA + H2O => a 5'-phospho-[DNA] + a [DNA]-nucleotide-3'-phosphate + 4-oxo-2-pentenal + a modified nucleobase
